Errfi1 mouse PMID:19439667
Organism: Mus musculus
Type: Gene Ontology causal activity model
Gene products: Errfi1

Activities:
1. activity of Errfi1 [mutant phenotype: PMID 19439667]
   is causally upstream of or within response to steroid hormone [mutant phenotype: PMID 19439667]

2. activity of Errfi1 [mutant phenotype: PMID 19439667]
   is causally upstream of or within gene expression [mutant phenotype: PMID 19439667]

3. activity of Errfi1 [mutant phenotype: PMID 19439667]
   is causally upstream of or within uterine epithelium development [mutant phenotype: PMID 19439667]

4. activity of Errfi1 [mutant phenotype: PMID 19439667]
   is causally upstream of or within tissue homeostasis [mutant phenotype: PMID 19439667]

5. activity of Errfi1 [mutant phenotype: PMID 19439667]
   is causally upstream of or within uterus development [mutant phenotype: PMID 19439667]